Reaction: 1,2-Diacyl-sn-glycerol(16:1(9Z)/14:0) (MNXM1091519) + Phosphatidylcholine(22:6(4Z,7Z,10Z,13Z,16Z,19Z)/18:3(6Z,9Z,12Z)) (MNXM1093816) = 1-22:6(4Z,7Z,10Z,13Z,16Z,19Z)-2-lysophosphatidylcholine (MNXM1091655) + Triacylglycerol (16:1(9Z)/14:0/18:3(6Z,9Z,12Z)) (MNXM1094189)
Not balanced or not checked.

The same reaction in each source database:
- BiGG: 1-22:6(4Z,7Z,10Z,13Z,16Z,19Z)-2-lysophosphatidylcholine + Triacylglycerol (16:1(9Z)/14:0/18:3(6Z,9Z,12Z)) = 1,2-Diacyl-sn-glycerol(16:1(9Z)/14:0) + Phosphatidylcholine(22:6(4Z,7Z,10Z,13Z,16Z,19Z)/18:3(6Z,9Z,12Z))

Names: Phospholipid: diacylglycerol acyltransferase (16:1(9Z)/14:0/18:3(6Z,9Z,12Z))

Source identifiers: BiGG PLDAGAT_HDE_MYRS_GLNA_PC_8_c
MetaNetX MNXR161411
